bardoxolone methyl
Rattus norvegicus, Comparative Toxicogenomics Database, MeSH C445068

Bardoxolone methyl results in increased activity of protein:
- Nfe2l2 (PMID 24798383)

Bardoxolone methyl results in increased expression of protein:
- Pink1 (PMID 39725191)

Interactions in context:
- bardoxolone methyl affects the reaction [AMBRA1 protein affects the reaction [3,8-dihydroxy-6H-dibenzo(b,d)pyran-6-one inhibits the reaction [Doxorubicin results in decreased expression of PINK1 protein]]] (PMID 39725191)
- bardoxolone methyl affects the reaction [AMBRA1 protein affects the reaction [3,8-dihydroxy-6H-dibenzo(b,d)pyran-6-one inhibits the reaction [Doxorubicin results in decreased expression of PRKN protein]]] (PMID 39725191)
- bardoxolone methyl affects the reaction [AMBRA1 protein affects the reaction [3,8-dihydroxy-6H-dibenzo(b,d)pyran-6-one inhibits the reaction [Doxorubicin results in increased expression of SQSTM1 protein]]] (PMID 39725191)

Effects on cell and tissue processes:
- bardoxolone methyl affects the reaction [AMBRA1 protein affects the reaction [3,8-dihydroxy-6H-dibenzo(b,d)pyran-6-one inhibits the reaction [Doxorubicin affects protein lipidation involved in autophagosome assembly]]], in Myoblasts, Cardiac, Cell Line, Transformed (PMID 39725191)
